CDK1 (cyclin-dependent kinase 1)
Signalling relations curated in SPIKE. Organism: Homo sapiens.

- Member of: CycB-Cdc2 (complex); ccnb1:cdk1 (complex); Cell cycle CDKs (family); cyclin B1*/CDC2 (complex); CycA-Cdk1 (complex); Cdc2:Cyclin A:MCC:APC/C complex (complex)
- Upstream: E2F2 activates (+) CDK1 by transcription regulation. Generated from Curie catalysis cre1023 and reaction () [Zhu 2004, PMID 15510213] [Calzone 2008, PMID 18319725]
- Upstream: E2F3 activates (+) CDK1 by transcription regulation. Generated from Curie catalysis cre1055 and reaction () [Calzone 2008, PMID 18319725] [Zhu 2004, PMID 15510213]
- Upstream: E2F6 activates (+) CDK1 by transcription regulation. CDTYPE:UNKNOWN_TRANSITION
CELLDESIGNER_TYPE: TRANSCRIPTIONGenerated from Curie catalysis cre999 and reaction (re999) [Calzone 2008, PMID 18319725]
- Upstream: E2F1 activates (+) CDK1 by transcription regulation. Generated from Curie catalysis cre923 and reaction () [Sahin 2010, PMID 20224733] [Calzone 2008, PMID 18319725]
- Upstream: CK2 regulates (effect not stated) CDK1 by phosphorylation [Litchfield 2003, PMID 12396231]
- Upstream: PKMYT1 inhibits (-) CDK1. Extracted automatically from Kegg XML filespath:hsa04110
- Upstream: WEE1 inhibits (-) CDK1 by phosphorylation. Extracted automatically from Kegg XML filespath:hsa04110 [Branzei 2008, PMID 18285803]
- Upstream: CDK7 activates (+) CDK1. Extracted automatically from Kegg XML filespath:hsa04110
- Upstream: CDC25A regulates (effect not stated) CDK1 by dephosphorylation. Extracted automatically from Kegg XML filespath:hsa04110
- Upstream: Foxos activates (+) CDK1 by transcription regulation [Tothova 2007, PMID 17254970] [van der Horst 2007, PMID 17522590]
- Upstream: CDK5RAP3 activates (+) CDK1 by physical interaction [Jiang 2009, PMID 19223857]
- Upstream: CDC25A activates (+) CDK1 by dephosphorylation [Timofeev 2010, PMID 20360007]
- Upstream: NF-Y activates (+) CDK1 by transcription regulation [Manni I 2000, PMID 11096075]
- Upstream: E2F4 inhibits (-) CDK1 by transcription regulation [Zhu 2004, PMID 15510213]
- Upstream: MYBL2 activates (+) CDK1 by transcription regulation [Zhu 2004, PMID 15510213]
- Upstream: FOXM1 regulates (effect not stated) CDK1 by transcription regulation [Zhao 2006, PMID 16955137] [Ye 1999, PMID 10567581] [Kalinichenko 2003, PMID 12867420] [Wang 2002, PMID 12221098]
- Upstream: MAPK1 inhibits (-) CDK1 by phosphorylation [Okabe 2006, PMID 17205132]
- Upstream: ERBB2 inhibits (-) CDK1 by phosphorylation [Tan 2002, PMID 12049736]
- Upstream: EIF4G2 activates (+) CDK1 by translational regulation [Marash 2008, PMID 18450493]
- Upstream: E2F1-3 activates (+) CDK1 by transcription regulation [Zhu 2004, PMID 15510213] [Kel AE 2001, PMID 11491305]
- Upstream: NF-Y inhibits (-) CDK1 by transcription regulation [Manni I 2000, PMID 11096075]
- Downstream: CDK1 activates (+) RRM2 by phosphorylation [Chan 1999, PMID 9990288]
- Downstream: CDK1 activates (+) BRCA1 by phosphorylation [Johnson 2011, PMID 21706030]
- Downstream: CDK1 activates (+) BIRC5 by phosphorylation [Wall 2003, PMID 12517802] [O'Connor 2000, PMID 11069302]
- Downstream: CDK1 regulates (effect not stated) CSNK2B by phosphorylation [St-Denis 2009, PMID 19387552] [Litchfield 2003, PMID 12396231]
- Downstream: CDK1 inhibits (-) WEE1 by phosphorylation [Branzei 2008, PMID 18285803]
- Downstream: CDK1 inhibits (-) PIK3C3 by phosphorylation. blocks binding to beclin 1 [Furuya 2010, PMID 20513426]
- Downstream: CDK1 inhibits (-) FBXO5 by phosphorylation [Verschuren 2007, PMID 17875940]
- Downstream: CDK1 activates (+) KAT5 by phosphorylation [Lemercier 2003, PMID 12468530]
- Downstream: CDK1 regulates (effect not stated) TP53BP1 by phosphorylation [Linding 2007, PMID 17570479] [van Vugt 2010, PMID 20126263]
- Downstream: CDK1 regulates (effect not stated) FANCG by phosphorylation [Mi 2004, PMID 15367677]
- Downstream: CDK1 regulates (effect not stated) CSNK2A1 by phosphorylation [St-Denis 2009, PMID 19387552]
- Downstream: CDK1 activates (+) MCM3 by phosphorylation. SER 112 [Lin 2008, PMID 18524952]
- Downstream: CDK1 regulates (effect not stated) RPA2 by phosphorylation [Johnson 2010, PMID 20932174]
- Downstream: CDK1 activates (+) the regulation of AURKB by BIRC5 by phosphorylation, acting on BIRC5 [Furuya 2009, PMID 19287963]
- Downstream: CDK1 regulates (effect not stated) PKMYT1 by phosphorylation [Booher 1997, PMID 9268380]
- Downstream: CDK1 activates (+) NDEL1 by phosphorylation [Mori 2007, PMID 17060449]
- Downstream: CDK1 activates (+) BAD by phosphorylation. In cerebellar granule neurons [Konishi 2002, PMID 12049737]
- Downstream: CDK1 inhibits (-) ESPL1 by physical interaction [Gorr 2005, PMID 15989971]
- Interacts with: LATS1 (Y2H) [PMID 17145710]; BRCA1 (IP) [PMID 16713569]; PCNA (IP) [PMID 16713569]; CCNB2 (Y2H) [PMID 17145710]; CCNA1 (IP) [PMID 16189514]; PBK [PMID 10779557]; MYT1 (Y2H) [PMID 17145710]; FANCC (IP) [PMID 9242535, 16189514]; TLE1 (IP) [PMID 16189514]; CCNB1 (Y2H) [PMID 11331587, 17145710]; TP53 (IP) [PMID 16713569]; CCNA2 (Y2H) [PMID 17145710]; CKS2 (IP) [PMID 2227411, 16189514]; CKS1B (IP) [PMID 9276444, 16189514]; EGFR (Y2H) [PMID 17145710]; EEF1D (IP) [PMID 16189514]; DAB2 (IP) [PMID 16713569]; GADD45A (IP) [PMID 16189514]; LMNB1 (IP) [PMID 16189514]; CNOT7 (IP) [PMID 16189514]; ERCC2 (IP) [PMID 16189514]; RACGAP1 [PMID 18201571]; BIRC5 (IP) [PMID 16189514]; PITPNM1 (IP) [PMID 16189514]; BARD1 (IP) [PMID 16713569]
- Interacts with: PIN1 (IP) [PMID 16713569]; PKMYT1 (Y2H) [PMID 17145710]; GADD45G (IP) [PMID 16713569]; PPP1CC (Y2H) [PMID 17145710]; PPP1CA (Y2H) [PMID 17145710]; USP16 (IP) [PMID 16189514]; SPAG5 (IP) [PMID 16713569]; EEF2K [PMID 18337751]; PTMA (IP) [PMID 16189514]; PTCH1 [PMID 1331587]; RB1 [PMID 10542199]; FYN (IP) [PMID 16713569]; SFN (IP) [PMID 10524633, 16189514]; CDT1 (Y2H) [PMID 17145710]; CDKN3 (Y2H) [PMID 8242750]; GORASP1 (IP) [PMID 16189514]; CHAF1B (IP) [PMID 16189514]; CDC25C (IP) [PMID 16189514]; ZBTB16 (IP) [PMID 16189514]